Regulon: CzrA regulon
Species: Staphylococcus saprophyticus subsp. saprophyticus ATCC 15305
Database: RegPrecise 3
Biological process: Zinc resistance
Effector: Zinc ion, (Zn2+)
Regulator family: ArsR
Regulator locus tag: SSP0736
Regulog: CzrA - Staphylococcaceae
Regulator type: Transcription factor
Regulation mode: repressor
Size: 2 genes in 1 operons
Method: comparative genomics reconstruction; positions are relative to the first gene's start codon

Regulated operons:
- czrA-czrB. Site: AATATATGAACAAATATTCATATATT at -52 (score 7.9). Genes: czrA (SSP0736): zinc resistance repressor; czrB (SSP0735): zinc resistance efflux pump.
